Amiodarone Action Pathway
Source: PathBank, through Pathway Commons. Organism: Homo sapiens.
These relations were computed from reaction records, so a cited paper may support only one of the underlying steps.

Network:
Each of ABCC8, ABCC9, KCNA5, KCND2, KCND3, KCNE1, KCNE2, KCNH2, KCNIP2, KCNJ11, KCNJ2, KCNJ3, KCNJ4, KCNJ5, KCNJ8, KCNK1, KCNQ1 catalyses a step that precedes the step catalysed by ATP1A1, ATP1A2, ATP1A3, ATP1A4, ATP1B1, ATP1B2, ATP1B3, FXYD2 [PMID 2430951, 2477373, 2559024, 2838329, 8798450, 8918259 and 64 more]; ATP1B4, HCN4.
ALG10B catalyses a step that precedes the step catalysed by ATP1A1, ATP1A2, ATP1A3, ATP1A4, ATP1B1, ATP1B2, ATP1B3, ATP1B4, FXYD2, HCN4.
Each of ATP1A1, ATP1A2, ATP1A3, ATP1A4, ATP1B1, ATP1B2, ATP1B3 catalyses a step that precedes the step catalysed by ABCC8, ABCC9, KCNA5, KCND3, KCNE1, KCNE2, KCNH2, KCNIP2, KCNJ11, KCNJ2, KCNJ3, KCNJ4, KCNJ5, KCNJ8, KCNK1, KCNQ1 [PMID 2430951, 2477373, 2559024, 2838329, 8798450, 8918259 and 64 more]; ALG10B, SNTA1, SNTB1, SNTB2; CHRNA4, CHRNB2, DLG1, SCN5A, SCNN1A, SCNN1B, SCNN1D, SCNN1G [PMID 1309946, 1325650, 2430951, 2477373, 2559024, 2838329 and 51 more]; SLC8A1 [PMID 1374913, 2430951, 2477373, 2559024, 2838329, 8021246 and 12 more]; SLC9A1 [PMID 2430951, 2477373, 2536298, 2559024, 2581505, 2838329 and 20 more].
ATP1B4 catalyses a step that precedes the step catalysed by ABCC8, ALG10B, CHRNA4, CHRNB2, KCND2, KCNE2, KCNH2, KCNIP2, SCN5A, SCNN1A, SCNN1B, SCNN1D, SCNN1G, SLC8A1, SNTA1, SNTB1, SNTB2; SLC9A1 [PMID 2536298, 2581505, 7631746, 7759094, 8199403, 8595899 and 6 more].
Each of CACNA1A, GRIN1, GRIN2A, ORAI1 catalyses a step that precedes the step catalysed by ATP2A2 [PMID 1309948, 2457808, 2844759, 2844796, 2953725, 5961668 and 56 more]; MCU, RYR2.
Each of CACNA1C, CACNA2D2, CACNB1 catalyses a step that precedes the step catalysed by ATP2A2 [PMID 1309948, 2457808, 2844759, 2844796, 2953725, 5961668 and 56 more]; MCU, RYR2; SLC8A1 [PMID 1309948, 1374913, 2457808, 2844759, 5961668, 6218823 and 54 more].
Each of CACNA1G, CACNA1H catalyses a step that precedes the step catalysed by ATP2A2, MCU, RYR2, SLC8A1.
Each of CHRNA4, CHRNB2 catalyses a step that precedes the step catalysed by ATP1A1, ATP1A2, ATP1A3, ATP1A4, ATP1B1, ATP1B2, ATP1B3, FXYD2 [PMID 1309946, 1325650, 2430951, 2477373, 2559024, 2838329 and 51 more]; ATP1B4, HCN4, MCU, RYR2; ATP2A2 [PMID 1309948, 2457808, 2844759, 2844796, 2953725, 5961668 and 56 more]; SLC8A1 [PMID 1309948, 1374913, 2457808, 2844759, 5961668, 6218823 and 54 more].
DLG1 catalyses a step that precedes the step catalysed by ATP1A1, ATP1A2, ATP1A3, ATP1A4, ATP1B1, ATP1B2, ATP1B3, FXYD2 [PMID 1309946, 1325650, 2430951, 2477373, 2559024, 2838329 and 51 more]; ATP1B4, HCN4.
FXYD2 catalyses a step that precedes the step catalysed by ABCC8, ABCC9, KCNA5, KCND3, KCNE1, KCNE2, KCNH2, KCNIP2, KCNJ11, KCNJ2, KCNJ3, KCNJ4, KCNJ5, KCNJ8, KCNK1, KCNQ1 [PMID 2430951, 2477373, 2559024, 2838329, 8798450, 8918259 and 64 more]; ALG10B, SNTA1, SNTB1, SNTB2; CHRNA4, CHRNB2, DLG1, SCN5A, SCNN1A, SCNN1B, SCNN1D, SCNN1G [PMID 1309946, 1325650, 2430951, 2477373, 2559024, 2838329 and 51 more]; SLC8A1 [PMID 1374913, 2430951, 2477373, 2559024, 2838329, 8021246 and 12 more]; SLC9A1 [PMID 2430951, 2477373, 2536298, 2559024, 2838329, 7631746 and 12 more].
Each of GRIN3A, KCNQ2, KCNQ3, KCNQ4, KCNQ5 catalyses a step that precedes the step catalysed by ATP2A2, MCU, RYR2.
HCN4 catalyses a step that precedes the step catalysed by ABCC8, ALG10B, CHRNA4, CHRNB2, DLG1, KCNA5, KCND3, KCNE1, KCNE2, KCNH2, KCNIP2, KCNJ2, KCNJ3, KCNJ4, KCNJ5, KCNJ8, KCNK1, KCNQ1, SCN5A, SCNN1A, SCNN1B, SCNN1D, SCNN1G, SLC8A1, SLC9A1, SNTA1, SNTB1, SNTB2; ABCC9, KCNJ11 [PMID 9023774, 9230439, 9452476, 9831708, 10025409, 10219239 and 55 more].
MCU catalyses a step that precedes the step catalysed by SLC8A1.
SCN5A catalyses a step that precedes the step catalysed by ATP1A1, ATP1A2, ATP1A3, ATP1A4, ATP1B1, ATP1B2, ATP1B3, FXYD2 [PMID 1309946, 1325650, 2430951, 2477373, 2559024, 2838329 and 51 more]; ATP1B4, HCN4, SLC8A1.
Each of SCNN1A, SCNN1B, SCNN1D, SCNN1G catalyses a step that precedes the step catalysed by ATP1A1, ATP1A2, ATP1A3, ATP1A4, ATP1B1, ATP1B2, ATP1B3, FXYD2 [PMID 1309946, 1325650, 2430951, 2477373, 2559024, 2838329 and 51 more]; HCN4.
SLC8A1 catalyses a step that precedes the step catalysed by ATP1A1, ATP1A2, ATP1A3, ATP1A4, ATP1B1, ATP1B2, ATP1B3, FXYD2 [PMID 1374913, 2430951, 2477373, 2559024, 2838329, 8021246 and 12 more]; ATP2A2, CACNA1G, CACNA1H, GRIN3A, HCN4, KCNQ2, KCNQ3, KCNQ4, KCNQ5, MCU, RYR2, SLC9A1; CACNA1A, CACNA1C, CACNA2D2, CACNB1, CHRNA4, CHRNB2, GRIN1, GRIN2A, ORAI1, TRPV5 [PMID 1309948, 1374913, 2457808, 2844759, 5961668, 6218823 and 54 more].
SLC9A1 catalyses a step that precedes the step catalysed by ATP1B4 [PMID 2536298, 2581505, 7631746, 7759094, 8199403, 8595899 and 6 more]; SLC8A1.
Each of SNTA1, SNTB1, SNTB2 catalyses a step that precedes the step catalysed by ATP1A1, ATP1A2, ATP1A3, ATP1A4, ATP1B1, ATP1B2, ATP1B3, ATP1B4, FXYD2, HCN4, SLC8A1.
TRPV5 catalyses a step that precedes the step catalysed by RYR2; SLC8A1 [PMID 1309948, 1374913, 2457808, 2844759, 5961668, 6218823 and 54 more].
Each of ABCC8, ABCC9, KCNA5, KCND2, KCND3, KCNE1, KCNE2, KCNH2, KCNIP2, KCNJ11, KCNJ2, KCNJ3, KCNJ4, KCNJ5, KCNJ8, KCNK1, KCNQ1 controls transport of the chemical potassium(1+) [PMID 9023774, 9230439, 9452476, 9831708, 10025409, 10219239 and 51 more].
Each of ALG10B, DLG1 controls transport of the chemical potassium(1+).
Each of ATP1A1, ATP1A2, ATP1A3, ATP1A4, ATP1B1, ATP1B2, ATP1B3 controls transport of the chemical sodium(1+) [PMID 2430951, 2477373, 2559024, 2838329, 8798450, 8918259 and 7 more]; potassium(1+) [PMID 2430951, 2477373, 2559024, 2838329, 8798450, 8833915 and 10 more].
ATP1B4 controls transport of the chemical sodium(1+); potassium(1+) [PMID 8833915, 9159180, 10456317].
ATP2A2 controls transport of the chemical calcium(2+) [PMID 2844796, 2953725, 7702581, 7929371, 12167852, 15754088 and 1 more].
Each of CACNA1A, CACNB1, GRIN1, GRIN2A, ORAI1, TRPV5 controls transport of the chemical calcium(2+) [PMID 1309948, 2457808, 2844759, 5961668, 6218823, 8107964 and 49 more].
Each of CACNA1C, CACNA2D2 controls transport of the chemical calcium(2+) [PMID 1309948, 2457808, 2844759, 5961668, 6218823, 7641683 and 63 more].
Each of CACNA1G, CACNA1H, GRIN3A, KCNQ2, KCNQ3, KCNQ4, KCNQ5 controls transport of the chemical calcium(2+).
Each of CHRNA4, CHRNB2 controls transport of the chemical potassium(1+); calcium(2+) [PMID 1309948, 2457808, 2844759, 5961668, 6218823, 8107964 and 49 more].
FXYD2 controls transport of the chemical potassium(1+), sodium(1+) [PMID 2430951, 2477373, 2559024, 2838329, 8798450, 8918259 and 7 more].
HCN4 controls transport of the chemical sodium(1+); potassium(1+) [PMID 9023774, 9230439, 9452476, 9831708, 10025409, 10219239 and 51 more].
MCU controls transport of the chemical calcium(2+) [PMID 7399049, 20693986, 21685886, 21685888, 23101630, 23409044 and 10 more].
RYR2 controls transport of the chemical calcium(2+) [PMID 2298749, 2321095, 2536303, 7588753, 8809036, 9395096 and 10 more].
Each of SCN5A, SCNN1A, SCNN1B, SCNN1D, SCNN1G controls transport of the chemical sodium(1+) [PMID 1309946, 1325650, 7720699, 8626462, 8987816, 9037075 and 38 more].
SLC8A1 controls transport of the chemical calcium(2+), sodium(1+) [PMID 1374913, 8021246, 12406570, 20298697, 26421717].
SLC9A1 controls transport of the chemical sodium(1+) [PMID 2536298, 7631746, 9933641, 10444453, 16850186].
Each of SNTA1, SNTB1, SNTB2 controls transport of the chemical sodium(1+).
UQCR11 controls transport of the chemical dihydrogen.
Found in complexes with one another: ATP1A1, ATP1A2, ATP1A3, ATP1A4, ATP1B1, ATP1B2, ATP1B3, FXYD2 [PMID 14681455, 18075585, 19542013, 21228272, 25772291, 35803952 and 1 more].
Found in complexes with one another: PRKACA, PRKACB, PRKACG, PRKAR1A, PRKAR1B, PRKAR2A, PRKAR2B [PMID 11799244, 15023366, 16940053].
Found in complexes with one another: ABCC8, ABCC9, KCNJ11, KCNJ8 [PMID 9182806, 9382894, 9488482, 9831708, 10194514, 14681455 and 6 more].
Found in complexes with one another: SCN5A, SNTA1, SNTB1, SNTB2 [PMID 14681455, 19899002, 29068540].
Found in complexes with one another: ALG10B, KCNE2, KCNH2 [PMID 10219239, 14681455].
Found in complexes with one another: CACNA1C, CACNA2D2, CACNB1.
Found in complexes with one another: CACNA1G, CACNA1H.
Found in complexes with one another: DLG1, KCNA5.
Found in complexes with one another: KCND3, KCNIP2.
Found in complexes with one another: KCNE1, KCNQ1 [PMID 12623297, 14681455, 20974964, 25037568].
Found in complexes with one another: KCNJ2, KCNJ4.
Found in complexes with one another: KCNJ3, KCNJ5 [PMID 9478984, 9765280, 14681455].
Found in complexes with one another: TPM1, TPM2.
ADRB1 interacts with GNAS.

Genes (71): ABCC8, ABCC9, ADRB1, ALG10B, ATP1A1, ATP1A2, ATP1A3, ATP1A4, ATP1B1, ATP1B2, ATP1B3, ATP1B4, ATP2A2, CACNA1A, CACNA1C, CACNA1G, CACNA1H, CACNA2D2, CACNB1, CHRNA4, CHRNB2, DLG1, FXYD2, GNAS, GRIN1, GRIN2A, GRIN3A, HCN4, KCNA5, KCND2, KCND3, KCNE1, KCNE2, KCNH2, KCNIP2, KCNJ11, KCNJ2, KCNJ3, KCNJ4, KCNJ5, KCNJ8, KCNK1, KCNQ1, KCNQ2, KCNQ3, KCNQ4, KCNQ5, MCU, ORAI1, PRKACA, PRKACB, PRKACG, PRKAR1A, PRKAR1B, PRKAR2A, PRKAR2B, RYR2, SCN5A, SCNN1A, SCNN1B, SCNN1D, SCNN1G, SLC8A1, SLC9A1, SNTA1, SNTB1, SNTB2, TPM1, TPM2, TRPV5, UQCR11
Small molecules (4): calcium(2+); dihydrogen; potassium(1+); sodium(1+)